Progesterone-mediated oocyte maturation - Homo sapiens (human)
KEGG pathway hsa04914
Organism: Homo sapiens (human) (Eukaryotes > Animals > Mammals > Primates)
Class: Organismal Systems > Endocrine system

Xenopus oocytes are naturally arrested at G2 of meiosis I. Exposure to either insulin/IGF-1 or the steroid hormone progesterone breaks this arrest and induces resumption of the two meiotic division cycles and maturation of the oocyte into a mature, fertilizable egg. This process is termed oocyte maturation. The transition is accompanied by an increase in maturation promoting factor (MPF or Cdc2/cyclin B) which precedes germinal vesicle breakdown (GVBD). Most reports point towards the Mos-MEK1-ERK2 pathway [where ERK is an extracellular signal-related protein kinase, MEK is a MAPK/ERK kinase and Mos is a p42(MAPK) activator] and the polo-like kinase/CDC25 pathway as responsible for the activation of MPF in meiosis, most likely triggered by a decrease in cAMP.

Interactions and regulation:
Key: -> activation, -| inhibition, => induced expression, =| repressed expression, --- binding, -+- dissociation, ..> indirect effect, -/- lost interaction, ... state change.
SPDYE2B group (SPDYE2B, SPDYE18, SPDYE11, SPDYE16, SPDYE17, SPDYE15, SPDYA, SPDYE1, SPDYC, SPDYE4, SPDYE3, SPDYE2, SPDYE5, SPDYE6) -> CDK1; CDK2
Progesterone -> PGR
PGR -> PIK3CA group (PIK3CA, PIK3CB, PIK3CD, PIK3R1, PIK3R2, PIK3R3); MAPK14 group (MAPK14, MAPK8, MAPK11, MAPK9, MAPK10, MAPK13, MAPK12)
GNAI1/GNAI2/GNAI3 -| ADCY1 group (ADCY1, ADCY2, ADCY3, ADCY5, ADCY6, ADCY7, ADCY8, ADCY9, ADCY4)
ADCY1 group is linked to PRKACA/PRKACB/PRKACG via 3',5'-Cyclic AMP
AURKA -> CPEB2 group (CPEB2, CPEB3, CPEB1, CPEB4) (phosphorylation)
HSP90AA1/HSP90AB1 -> MOS
MOS -> MAP2K1 (phosphorylation)
MAP2K1 -> MAPK1/MAPK3 (phosphorylation)
MAPK1/MAPK3 -> RPS6KA6 group (RPS6KA6, RPS6KA1, RPS6KA2, RPS6KA3) (phosphorylation)
RPS6KA6 group -> BUB1 (phosphorylation)
RPS6KA6 group -| PKMYT1 (phosphorylation)
PKMYT1 -| CDK1 (phosphorylation)
BUB1 ..> MAD2L2/MAD2L1/MAD1L1
MAD2L2/MAD2L1/MAD1L1 -| FZR1
FZR1 ..> ANAPC10 group (ANAPC10, ANAPC16, CDC26, ANAPC13, ANAPC15, ANAPC2, ANAPC4, ANAPC5, ANAPC7, ANAPC11, ANAPC1, CDC23, CDC16, CDC27)
PLK1 -> CDC25A/CDC25B/CDC25C (phosphorylation)
CDC25A/CDC25B/CDC25C -> CDK1 (dephosphorylation)
INS -> IGF1R
IGF1R ..> PIK3CA group; KRAS
PIK3CA group is linked to AKT3/AKT1/AKT2 via Phosphatidylinositol-3,4,5-trisphosphate/1-Phosphatidyl-1D-myo-inositol 3,4-bisphosphate
AKT3/AKT1/AKT2 -> PDE3B (phosphorylation)
KRAS -> ARAF/RAF1/BRAF
IGF1 -> IGF1R
CCNB1 --- CDK1

Genes:
AKT3 (10000): AKT serine/threonine kinase 3 [K04456; EC 2.7.11.1]
SPDYE12 (100101268): speedy/RINGO cell cycle regulator family member E12 [K08694]
SPDYE2B (100310812): speedy/RINGO cell cycle regulator family member E2B [K08694]
SPDYE18 (100505767): speedy/RINGO cell cycle regulator family member E18 [K08694]
SPDYE11 (100996746): speedy/RINGO cell cycle regulator family member E11 [K08694]
CDK2 (1017): cyclin dependent kinase 2 [K02206; EC 2.7.11.22]
SPDYE16 (102723555): speedy/RINGO cell cycle regulator family member E16 [K08694]
SPDYE17 (102723849): speedy/RINGO cell cycle regulator family member E17 [K08694]
ANAPC10 (10393): anaphase promoting complex subunit 10 [K03357]
MAD2L2 (10459): mitotic arrest deficient 2 like 2 [K13728]
SPDYE13 (105180390): speedy/RINGO cell cycle regulator family member E13 [K08694]
SPDYE15 (105180391): speedy/RINGO cell cycle regulator family member E15 [K08694]
ADCY1 (107): adenylate cyclase 1 [K08041; EC 4.6.1.1]
ADCY2 (108): adenylate cyclase 2 [K08042; EC 4.6.1.1]
ADCY3 (109): adenylate cyclase 3 [K08043; EC 4.6.1.1]
P3R3URF-PIK3R3 (110117499): P3R3URF-PIK3R3 readthrough [K02649]
ADCY5 (111): adenylate cyclase 5 [K08045; EC 4.6.1.1]
ADCY6 (112): adenylate cyclase 6 [K08046; EC 4.6.1.1]
ADCY7 (113): adenylate cyclase 7 [K08047; EC 4.6.1.1]
ADCY8 (114): adenylate cyclase 8 [K08048; EC 4.6.1.1]
ADCY9 (115): adenylate cyclase 9 [K08049; EC 4.6.1.1]
ANAPC16 (119504): anaphase promoting complex subunit 16 [K25229]
CPEB2 (132864): cytoplasmic polyadenylation element binding protein 2 [K02602]
MAPK14 (1432): mitogen-activated protein kinase 14 [K04441; EC 2.7.11.24]
ADCY4 (196883): adenylate cyclase 4 [K08044; EC 4.6.1.1]
AKT1 (207): AKT serine/threonine kinase 1 [K04456; EC 2.7.11.1]
AKT2 (208): AKT serine/threonine kinase 2 [K04456; EC 2.7.11.1]
CPEB3 (22849): cytoplasmic polyadenylation element binding protein 3 [K02602]
SPDYA (245711): speedy/RINGO cell cycle regulator family member A [K08694]
CDC26 (246184): cell division cycle 26 [K03359]
ANAPC13 (25847): anaphase promoting complex subunit 13 [K12456]
ANAPC15 (25906): anaphase promoting complex subunit 15 [K25228]
RPS6KA6 (27330): ribosomal protein S6 kinase A6 [K04373; EC 2.7.11.1]
GNAI1 (2770): G protein subunit alpha i1 [K04630]
GNAI2 (2771): G protein subunit alpha i2 [K04630]
GNAI3 (2773): G protein subunit alpha i3 [K04630]
SPDYE1 (285955): speedy/RINGO cell cycle regulator family member E1 [K08694]
ANAPC2 (29882): anaphase promoting complex subunit 2 [K03349]
ANAPC4 (29945): anaphase promoting complex subunit 4 [K03351]
HSP90AA1 (3320): heat shock protein 90 alpha family class A member 1 [K04079]
HSP90AB1 (3326): heat shock protein 90 alpha family class B member 1 [K04079]
IGF1 (3479): insulin like growth factor 1 [K05459]
IGF1R (3480): insulin like growth factor 1 receptor [K05087; EC 2.7.10.1]
INS (3630): insulin [K04526]
ARAF (369): A-Raf proto-oncogene, serine/threonine kinase [K08845; EC 2.7.11.1]
KIF22 (3835): kinesin family member 22 [K10403]
KRAS (3845): KRAS proto-oncogene, GTPase [K07827]
SPDYC (387778): speedy/RINGO cell cycle regulator family member C [K08694]
SPDYE4 (388333): speedy/RINGO cell cycle regulator family member E4 [K08694]
MAD2L1 (4085): mitotic arrest deficient 2 like 1 [K02537]
MOS (4342): MOS proto-oncogene, serine/threonine kinase [K04367; EC 2.7.11.1]
SPDYE3 (441272): speedy/RINGO cell cycle regulator family member E3 [K08694]
SPDYE2 (441273): speedy/RINGO cell cycle regulator family member E2 [K08694]
SPDYE21 (442572): speedy/RINGO cell cycle regulator family member E21 [K08694]
SPDYE5 (442590): speedy/RINGO cell cycle regulator family member E5 [K08694]
FZR1 (51343): fizzy and cell division cycle 20 related 1 [K03364]
PDE3B (5140): phosphodiesterase 3B [K13296; EC 3.1.4.17]
ANAPC5 (51433): anaphase promoting complex subunit 5 [K03352]
ANAPC7 (51434): anaphase promoting complex subunit 7 [K03354]
ANAPC11 (51529): anaphase promoting complex subunit 11 [K03358]
PGR (5241): progesterone receptor [K08556]
PIK3CA (5290): phosphatidylinositol-4,5-bisphosphate 3-kinase catalytic subunit alpha [K00922; EC 2.7.1.153]
PIK3CB (5291): phosphatidylinositol-4,5-bisphosphate 3-kinase catalytic subunit beta [K00922; EC 2.7.1.153]
PIK3CD (5293): phosphatidylinositol-4,5-bisphosphate 3-kinase catalytic subunit delta [K00922; EC 2.7.1.153]
PIK3R1 (5295): phosphoinositide-3-kinase regulatory subunit 1 [K02649]
PIK3R2 (5296): phosphoinositide-3-kinase regulatory subunit 2 [K02649]
PLK1 (5347): polo like kinase 1 [K06631; EC 2.7.11.21]
PRKACA (5566): protein kinase cAMP-activated catalytic subunit alpha [K04345; EC 2.7.11.11]
PRKACB (5567): protein kinase cAMP-activated catalytic subunit beta [K04345; EC 2.7.11.11]
PRKACG (5568): protein kinase cAMP-activated catalytic subunit gamma [K04345; EC 2.7.11.11]
MAPK1 (5594): mitogen-activated protein kinase 1 [K04371; EC 2.7.11.24]
MAPK3 (5595): mitogen-activated protein kinase 3 [K04371; EC 2.7.11.24]
MAPK8 (5599): mitogen-activated protein kinase 8 [K04440; EC 2.7.11.24]
MAPK11 (5600): mitogen-activated protein kinase 11 [K04441; EC 2.7.11.24]
MAPK9 (5601): mitogen-activated protein kinase 9 [K04440; EC 2.7.11.24]
MAPK10 (5602): mitogen-activated protein kinase 10 [K04440; EC 2.7.11.24]
MAPK13 (5603): mitogen-activated protein kinase 13 [K04441; EC 2.7.11.24]
MAP2K1 (5604): mitogen-activated protein kinase kinase 1 [K04368; EC 2.7.12.2]
RAF1 (5894): Raf-1 proto-oncogene, serine/threonine kinase [K04366; EC 2.7.11.1]
RPS6KA1 (6195): ribosomal protein S6 kinase A1 [K04373; EC 2.7.11.1]
RPS6KA2 (6196): ribosomal protein S6 kinase A2 [K04373; EC 2.7.11.1]
RPS6KA3 (6197): ribosomal protein S6 kinase A3 [K04373; EC 2.7.11.1]
MAPK12 (6300): mitogen-activated protein kinase 12 [K04441; EC 2.7.11.24]
SPDYE14 (641776): speedy/RINGO cell cycle regulator family member E14 [K08694]
SPDYE10 (643862): speedy/RINGO cell cycle regulator family member E10 [K08694]
SPDYE9 (643909): speedy/RINGO cell cycle regulator family member E9 [K08694]
CPEB1 (64506): cytoplasmic polyadenylation element binding protein 1 [K02602]
ANAPC1 (64682): anaphase promoting complex subunit 1 [K03348]
BRAF (673): B-Raf proto-oncogene, serine/threonine kinase [K04365; EC 2.7.11.1]
AURKA (6790): aurora kinase A [K11481; EC 2.7.11.1]
STK10 (6793): serine/threonine kinase 10 [K08837; EC 2.7.11.1]
BUB1 (699): BUB1 mitotic checkpoint serine/threonine kinase [K02178; EC 2.7.11.1]
SPDYE8 (728524): speedy/RINGO cell cycle regulator family member E8 [K08694]
SPDYE6 (729597): speedy/RINGO cell cycle regulator family member E6 [K08694]
CPEB4 (80315): cytoplasmic polyadenylation element binding protein 4 [K02602]
MAD1L1 (8379): mitotic arrest deficient 1 like 1 [K06679]
PIK3R3 (8503): phosphoinositide-3-kinase regulatory subunit 3 [K02649]
CCNB3 (85417): cyclin B3 [K05868, K21771]
CDC23 (8697): cell division cycle 23 [K03355]
CDC16 (8881): cell division cycle 16 [K03353]
CCNA2 (890): cyclin A2 [K06627]
CCNA1 (8900): cyclin A1 [K06627]
CCNB1 (891): cyclin B1 [K05868]
PKMYT1 (9088): protein kinase, membrane associated tyrosine/threonine 1 [K06633; EC 2.7.11.1]
CCNB2 (9133): cyclin B2 [K05868, K21770]
CDK1 (983): cyclin dependent kinase 1 [K02087; EC 2.7.11.22, 2.7.11.23]
CDC25A (993): cell division cycle 25A [K06645; EC 3.1.3.48]
CDC25B (994): cell division cycle 25B [K05866; EC 3.1.3.48]
CDC25C (995): cell division cycle 25C [K05867; EC 3.1.3.48]
CDC27 (996): cell division cycle 27 [K03350]

Compounds on the reference map, across all species:
Progesterone; 3',5'-Cyclic AMP; Phosphatidylinositol-3,4,5-trisphosphate; 1-Phosphatidyl-1D-myo-inositol 3,4-bisphosphate

Drugs:
Progesterone (JP19/USP/INN); Norethindrone (USP); Danazol (JP19/USP/INN); Mifepristone (JAN/USAN/INN); Hydroxyprogesterone caproate (JAN/USP/INN); Levonorgestrel (JAN/USP/INN); Medroxyprogesterone acetate (JP19/USP); Megestrol acetate (USP); Norethindrone acetate (USP); Norgestrel (JP19/USP/INN); Gestonorone caproate (JAN/USAN); Dydrogesterone (JP19/USP/INN); Ethynodiol diacetate (JAN/USP); Chlormadinone acetate (JP19/USAN); Allylestrenol (JAN/INN); Lynestrenol (JAN/USAN); Desogestrel (USAN/INN); Asoprisnil (USAN/INN); Dienogest (JAN/USAN/INN); Drospirenone (JAN/USP/INN); Etonogestrel (USAN/INN); Gestaclone (USAN/INN); Gestodene (USAN/INN); Medrogestone (USAN/INN); Methynodiol diacetate (USAN); Metogest (USAN/INN); Norelgestromin (USP/INN); Norethynodrel (USAN); Norgestimate (USP/INN); Oxogestone phenpropionate (USAN); Quingestanol acetate (USAN); Quingestrone (USAN/INN); Tanaproget (USAN/INN); Tigestol (USAN/INN); Tosagestin (USAN/INN); Trimegestone (USAN/INN); Aglepristone (INN); Norgestrienone (INN); Nomegestrol (USAN/INN); Demegestone (INN); Chlormadinone (INN); Etynodiol (INN); Flugestone (INN); Hydroxyprogesterone (INN); Hydroxyprogesterone 17alfa-acetate; Medroxyprogesterone (INN); Megestrol (INN); Nomegestrol acetate (USAN); Norethisterone enantate; Promegestone (INN); Ulipristal (USAN/INN); Onapristone (INN); Ulipristal acetate (JAN/USAN); Telapristone acetate (USAN); Segesterone acetate (USAN); Segesterone (USAN/INN); Vilaprisan (JAN/USAN/INN); Lunresertib (USAN)

Related pathways:
MAPK signaling pathway; Cell cycle

References:
Schmitt A and Nebreda AR. Signalling pathways in oocyte meiotic maturation. J Cell Sci 115:2457-9 (2002)
Cato AC et al. Rapid actions of steroid receptors in cellular signaling pathways. Sci STKE 2002:RE9 (2002) doi:10.1126/stke.2002.138.re9
Maller JL et al. The pathway of MAP kinase mediation of CSF arrest in Xenopus oocytes. Biol Cell 93:27-33 (2001) doi:10.1016/S0248-4900(01)01127-3
Nebreda AR and Ferby I. Regulation of the meiotic cell cycle in oocytes. Curr Opin Cell Biol 12:666-75 (2000) doi:10.1016/S0955-0674(00)00150-2
Ferrell JE Jr. Xenopus oocyte maturation: new lessons from a good egg.
Andersen CB et al. Protein kinase B/Akt is essential for the insulin- but not progesterone-stimulated resumption of meiosis in Xenopus oocytes. Biochem J 369:227-38 (2003) doi:10.1042/BJ20021243
Duckworth BC et al. G2 arrest in Xenopus oocytes depends on phosphorylation of cdc25 by protein kinase A. Proc Natl Acad Sci U S A 99:16794-9 (2002) doi:10.1073/pnas.222661299
Abrieu A et al. The interplay between cyclin-B-Cdc2 kinase (MPF) and MAP kinase during maturation of oocytes. J Cell Sci 114:257-67 (2001)
